# BRCA1 associated protein variant (UniProt Q59H81, HMDBP09316)

Organism: Homo sapiens
Type: enzyme
General function: Involved in nucleotide binding
Domains: zf-C3HC4 (PF00097), BRAP2 (PF07576), zf-UBP (PF02148)

## Associated metabolites
Adenosine monophosphate; Pyrophosphate; Adenosine triphosphate; Phosphate

## Gene Ontology
Function: protein binding; zinc ion binding; transition metal ion binding; ion binding; binding; metal ion binding; cation binding